Caption: Differential phospho-Smad signals between tumor suppression and fibrocarcinogenesis. (A) Activated transforming growth factor (TGF)-β type I receptor (TβRI) phosphorylates COOH-tail serine residues of Smad2 and Smad3. Both COOH-terminally phosphorylated Smad2/3 (pSmad2C and pSmad3C) translocate with Smad4 to the nuclei of quiescent hepatocytes after regeneration. Smad2/3/4, complex binds the p21waf1 promoter and suppresses cell growth; (B) Pro-inflammatory cytokines (CK) such as tumor necrosis factor-α activate c-Jun N-terminal kinase (JNK), which phosphorylates the linker regions of Smad2 and Smad3. Linker phosphorylated Smad3 (PSmad3L) translocates with Smad4 to the nucleus and binds plasminogen activator inhibitor type 1 (PAI-1) promoter. Linker phosphorylated Smad2 (PSmad2L) is localized in the cytoplasm, and Smad2 translocates to the nucleus only after COOH-tail phosphorylation by TβRI. PSmad2L/C in cooperation with pSmad3L and Smad4 stimulate PAI-1 transcription and extracellular matrix (ECM) deposition. PSmad3L up-regulates c-Myc and stimulates cell growth, while suppressing the pSmad3C-mediated tumor suppressive pathway.
Paper: Clinico-Pathological Importance of TGF-β/Phospho-Smad Signaling during Human Hepatic Fibrocarcinogenesis. Katsunori Yoshida, et al. Cancers (Basel). 2018 Jun;10(6):183. PMC6025395, F1
Pathway figure: Differential phospho-Smad signals between tumor suppression and fibrocarcinogenesis
